Organism: Homo sapiens

Receptors in cell-cell communication lists:
1. TNFSF4 (Tumor necrosis factor ligand superfamily member 4): listed by Baccin 2019 (via LIANA), HPMR (via LIANA), OmniPath ligrecextra, iTALK; most lists have ligand and receptor the other way round; checkpoint; PMID 8076595, 16905106, 12134113

Ligand: TNFRSF4
Protein name: Tumor necrosis factor receptor superfamily member 4